Reaction: 3 malonyl-CoA (MNXM1106093) + (E)-4-coumaroyl-CoA (MNXM1363816) + 3 H(+) (MNXM1) = 4-coumaroyltriacetic acid lactone (MNXM12564) + 3 CO2 (MNXM13) + 4 CoA (MNXM727276)
Mass and charge balanced.
Compounds:
- malonyl-CoA (MNXM1106093; chebi:57384), C24H33N7O19P3S, charge -5, SMILES CC(C)(COP(=O)([O-])OP(=O)([O-])OC[C@H]1O[C@@H](N2C=NC3=C2N=CN=C3N)[C@H](O)[C@@H]1OP(=O)([O-])[O-])[C@@H](O)C(=O)NCCC(=O)NCCSC(=O)CC(=O)[O-]
- (E)-4-coumaroyl-CoA (MNXM1363816; chebi:85008), C30H38N7O18P3S, charge -4, SMILES CC(C)(COP(=O)([O-])OP(=O)([O-])OC[C@H]1O[C@@H](N2C=NC3=C2N=CN=C3N)[C@H](O)[C@@H]1OP(=O)([O-])[O-])[C@@H](O)C(=O)NCCC(=O)NCCSC(=O)/C=C/C1=CC=C(O)C=C1
- H(+) (MNXM1; mnx:PROTON), H, charge 1, SMILES [H+]
- 4-coumaroyltriacetic acid lactone (MNXM12564; chebi:78023), C15H12O5, charge 0, SMILES O=C(/C=C/C1=CC=C(O)C=C1)CC1=CC(O)=CC(=O)O1
- CO2 (MNXM13; chebi:16526), CO2, charge 0, SMILES O=C=O
- CoA (MNXM727276; chebi:57287), C21H32N7O16P3S, charge -4, SMILES CC(C)(COP(=O)([O-])OP(=O)([O-])OC[C@H]1O[C@@H](N2C=NC3=C2N=CN=C3N)[C@H](O)[C@@H]1OP(=O)([O-])[O-])[C@@H](O)C(=O)NCCC(=O)NCCS

The same reaction in each source database:
- MetaCyc: 2 H+ + (E)-4-coumaroyl-CoA + 3 malonyl-CoA => 4-coumaroyltriacetate lactone + 4 coenzyme A + 3 CO2
- ModelSEED: 3 H+ + 3 Malonyl-CoA + 4-Coumaroyl-CoA = 4 CoA + 3 CO2 + p-Coumaroyltriacetic acid lactone

Names: RXN-7822.c
EC numbers: 2.3.1; 2.3.1.-
Source identifiers: MetaCyc RXN-7822, ModelSEED rxn24463
MetaNetX MNXR197094
